MNXR118155: reaction in the MetaNetX namespace

Reaction: 5'-deoxyadenosine + cob(III)alamin + L-methionine + 2-methyltetrahymanol = S-adenosyl-L-methionine + tetrahymanol + Methylcobalamin
Mass and charge balanced.
Compounds:
- 5'-deoxyadenosine (MNXM1103313; chebi:17319), C10H13N5O3, charge 0, SMILES C[C@H]1O[C@@H](N2C=NC3=C2N=CN=C3N)[C@H](O)[C@@H]1O
- cob(III)alamin (MNXM736798; seedM:cpd31979), C62H87CoN13O14P, charge 0, SMILES CC1=C(C)C=C2C(=C1)N1C=[N+]2[C@H]2O[C@H](CO)[C@@H](OP(=O)([O-])O[C@H](C)CNC(=O)CC[C@@]3(C)C4=C(C)C5=[N+]6C(=CC7=C(CCC(N)=O)[C@](C)(CC(N)=O)C8=C(C)C9=[N+]%10[C@@](C)([C@@H]([C@@H]3CC(N)=O)N4[Co-2]16%10N78)[C@@](C)(CC(N)=O)[C@@H]9CCC(N)=O)C(C)(C)[C@@H]5CCC(N)=O)[C@H]2O
- L-methionine (MNXM738804; chebi:57844), C5H11NO2S, charge 0, SMILES CSCC[C@H]([NH3+])C(=O)[O-]
- 2-methyltetrahymanol (MNXM97652; metacycM:CPD-14517), C31H54O, charge 0, SMILES CC1CC(C)(C)[C@@H]2CC[C@]3(C)[C@H](CC[C@@H]4[C@@]5(C)CC[C@H](O)C(C)(C)[C@@H]5CC[C@]43C)[C@@]2(C)C1
- S-adenosyl-L-methionine (MNXM1363767; chebi:59789), C15H23N6O5S, charge 1, SMILES C[S+](CC[C@H]([NH3+])C(=O)[O-])C[C@H]1O[C@@H](N2C=NC3=C2N=CN=C3N)[C@H](O)[C@@H]1O
- tetrahymanol (MNXM4841; chebi:9493), C30H52O, charge 0, SMILES CC1(C)CCC[C@]2(C)[C@H]3CC[C@@H]4[C@@]5(C)CC[C@H](O)C(C)(C)[C@@H]5CC[C@@]4(C)[C@]3(C)CC[C@@H]12
- Methylcobalamin (MNXM727391; seedM:cpd12878), C63H90CoN13O14P, charge -1, SMILES CC1=C(C)C=C2C(=C1)N1C=[N+]2[C@H]2O[C@H](CO)[C@@H](OP(=O)([O-])O[C@H](C)CNC(=O)CC[C@@]3(C)C4=C(C)C5=[N+]6C(=CC7=C(CCC(N)=O)[C@](C)(CC(N)=O)C8=C(C)C9=[N+]%10[C@@](C)([C@@H]([C@@H]3CC(N)=O)N4[Co-3]16%10(C)N78)[C@@](C)(CC(N)=O)[C@@H]9CCC(N)=O)C(C)(C)[C@@H]5CCC(N)=O)[C@H]2O
EC numbers: 2.1.1

The same reaction in each source database:
- MetaCyc RXN-13534: S-adenosyl-L-methionine + tetrahymanol + methylcob(III)alamin => 2-methyltetrahymanol + 5'-deoxyadenosine + L-methionine + cob(III)alamin
- ModelSEED rxn43353: S-Adenosyl-L-methionine + Tetrahymanol + Methylcobalamin = L-Methionine + 5'-Deoxyadenosine + cob(III)alamin + 2-methyltetrahymanol
